MNXR137507: Fatty-Acid-Ligase-AMP--mycolic-acid

Reaction: alpha-meroacyl-3-ACP-2-cyclopropane-rings + AMP = alpha-meroacyl-3-AMP + ACP
Not balanced or not checked.
Compounds:
- alpha-meroacyl-3-ACP-2-cyclopropane-rings (MNXM10675; seedM:cpd16907)
- AMP (MNXM728294; chebi:456215), C10H12N5O7P, charge -2, SMILES NC1=NC=NC2=C1N=CN2[C@@H]1O[C@H](COP(=O)([O-])[O-])[C@@H](O)[C@H]1O
- alpha-meroacyl-3-AMP (MNXM10676; seedM:cpd16908)
- ACP (MNXM740696; seedM:cpd11493)

The same reaction in each source database:
- ModelSEED rxn13464 (Fatty-Acid-Ligase-AMP--mycolic-acid; FAMPL2): AMP + 2 H+ + alpha-meroacyl-3-ACP-2-cyclopropane-rings = ACP + alpha-meroacyl-3-AMP
